D-Glutamine and D-glutamate metabolism in an organism that the file does not name
Subsystem of OptFlux repository model iCyc792, a genome-scale metabolic model of an organism that the file does not name. It holds 3 reactions and 3 genes.
The model file names no subsystems; reactions are grouped by the subsystem or pathway that their identifiers have in BiGG, VMH, KEGG or MetaCyc, so a group may be only a fragment of its pathway.

1. L-Glutamate racemase (rxn00193), EC 5.1.1.3
   L-Glutamate <=> D-Glutamate  (cytosol)
   Genes: PCC7424_1797

2. UDP-N-acetylmuramoyl-L-alanine:D-glutamate ligase(ADP-forming) (rxn02008), EC 6.3.2.9
   ATP + D-Glutamate + UDP-N-acetylmuramoyl-L-alanine => H+ + ADP + Phosphate + UDP-N-acetylmuramoyl-L-alanyl-D-glutamate  (cytosol)
   Genes: PCC7424_5165

3. UDP-N-acetylmuramate:L-alanine ligase (ADP-forming) (rxn02286), EC 6.3.2.8
   L-Alanine + ATP + UDP-MurNAc => H+ + ADP + Phosphate + UDP-N-acetylmuramoyl-L-alanine  (cytosol)
   Genes: PCC7424_2222